EC 3.2.1.164: galactan endo-1,6-beta-galactosidase (BRENDA)
Reaction: Endohydrolysis of (1->6)-beta-D-galactosidic linkages in arabinogalactan proteins and (1->3):(1->6)-beta-galactans to yield galactose and (1->6)-beta-galactobiose as the final products
Class: Hydrolases > Glycosylases > Glycosidases, i.e. enzymes that hydrolyse O- and S-glycosyl compounds
Synonyms: 6GAL, beta-(1,6)-galactanase, beta-1,6-galactanase, beta-D-galactanase, endo-beta-(1-6)-D-galactanase, endo-beta-(1-6)-galactanase, endo-beta-(1->6)-D-galactanase, endo-beta-(1->6)-galactanase, endo-beta-1,6-D-galactanase, GAL1, More, Tv6GAL, type II arabinogalactan-degrading enzyme

Luonteri, E.; Laine, C.; Uusitalo, S.; Teleman, A.; Siika-aho, M.; Tenkanen, M. Purification and characterization of Aspergillus beta-D-galactanases acting on beta-1,4- and beta-1,3/6-linked arabinogalactans (2003), Carbohydr. Polym., 53, 155-168.
Organisms: Aspergillus niger
Natural substrates and products: activity with galactans from different sources, overview
Substrates and products: the beta-1,6-galactanase liberates galactose and 1,6-galactobiose from acid-treated larchwood and Norway spruce arabinogalactans
Source tissue: commercial preparation (commercial pectinase preparation)
Subunits: monomer (1 * 58000, SDS-PAGE)
Molecular weight: 17000 Da (gel filtration, the enzyme shows unusual behaviour in gel filtration); 58000 Da (1 * 58000, SDS-PAGE)
Purification: native enzyme from commercial pectinase preparation by anion and cation exchange chromatography, ultrafiltration, and gel filtration
Names used: beta-D-galactanase; endo-beta-1,6-D-galactanase

Brillouet, J.M.; Williams, P.; Moutounet, M. Purification and some properties of a novel endo-beta-(1-6)-D-galactanase from Aspergillus niger (1991), Agric. Biol. Chem., 55, 1565-1571.
Organisms: Aspergillus niger
Substrates and products: desarabinosylated grape 3,6-galactan-protein + H2O -> ? (the enzyme liberates beta-1,6-D-galactobiose and galactose); the enzyme does not cleave beta-D-1,3-galactosidic bonds
Specific activity: 25.29 µmol/min/mg (purified enzyme)
Source tissue: commercial preparation (crude enzyme extract)
Subunits: monomer (1 * 60000, SDS-PAGE)
Molecular weight: 29000 Da (gel filtration); 60000 Da (native PAGE)
pH optimum: 3.5
pH range: 2-7.5 (activity range, 85% of maximal activity at pH 2.5)
Temperature optimum: 60 °C
Temperature range: 20-75 °C (activity range)
pH stability: 2-7.5 (2 h, 40°C, 50% remaining activity at pH 2.0 and at pH 7.5)
Thermal stability: 30 °C (4 h, purified enzyme, 1 M acetate buffer, pH 4.2, completely stable); 45 °C (4 h, purified enzyme, 1 M acetate buffer, pH 4.2, 50% remaining activity); 60 °C (4 h, purified enzyme, 1 M acetate buffer, pH 4.2, 17% remaining activity)
Purification: native enzyme 26.2fold to homogeneity by several chromatographic steps, overview
Names used: endo-beta-(1-6)-D-galactanase

Sakamoto, T.; Taniguchi, Y.; Suzuki, S.; Ihara, H.; Kawasaki, H. Characterization of Fusarium oxysporum beta-1,6-galactanase, an enzyme that hydrolyzes larch wood arabinogalactan (2007), Appl. Environ. Microbiol., 73, 3109-3112.
Organisms: Fusarium oxysporum, Fusarium oxysporum 12S
Protein: gene Fogal1 [Fusarium oxysporum, Fusarium oxysporum 12S]
Substrates and products: type II arabinogalactans + H2O -> ? (the enzyme preferentially debranches beta-1,6-galactobiose from the substrate, type II arabinogalactans from Western larch) [Fusarium oxysporum, Fusarium oxysporum 12S]
Metals and ions: the enzyme activity does not require metal ions and is not affected by the presence of Ba2+, Ca2+, Co2+, Fe3+, K+, Mg2+, Mn2+, Na+, or Ni2+, overview [Fusarium oxysporum]
Inhibitors (-): Ag+ (1 mM, 50% inhibition) [Fusarium oxysporum]; Cd2+ (1 mM, 45% inhibition) [Fusarium oxysporum]; Cu2+ (1 mM, 45% inhibition) [Fusarium oxysporum]; Fe2+ (1 mM, 65% inhibition) [Fusarium oxysporum]; Hg2+ (1 mM, 80% inhibition) [Fusarium oxysporum]; no inhibition by EDTA [Fusarium oxysporum]; Zn2+ (1 mM, 60% inhibition) [Fusarium oxysporum]
Specific activity: 1.55 µmol/min/mg (purified native enzyme) [Fusarium oxysporum]
Subunits: x * 47000, SDS-PAGE [Fusarium oxysporum]
Molecular weight: 47000 Da (x * 47000, SDS-PAGE) [Fusarium oxysporum]
pH optimum: 5 [Fusarium oxysporum]
Temperature optimum: 50 °C [Fusarium oxysporum]
pH stability: 4-10 (16 h, purified native enzyme, over 80% remaining activity) [Fusarium oxysporum]
Thermal stability: 60 °C (1 h, purified native enzyme, over 80% remaining activity) [Fusarium oxysporum]
Cloning: gene Fogal1, DNA and amino acid sequence determination and analysis, expression in Escherichia coli strain DH5alpha as maltose-binding-protein fusion enzyme [Fusarium oxysporum]
Purification: recombinant maltose-binding-protein fusion enzyme from Escherichia coli strain DH5alpha, by cation exchange and amylose affinity chromatography, followed by hydrophobic interaction chromatography, native enzyme 88fold from strain S12 culture filtrate by anion exchange and hydrophobic interaction chromatography, followed by cation exchange chromatography, dialysis and gel filtration [Fusarium oxysporum]
Names used: beta-1,6-galactanase [Fusarium oxysporum]; GAL1 [Fusarium oxysporum]; the enzyme belongs to the glycoside hydrolase family 5 [Fusarium oxysporum]; type II arabinogalactan-degrading enzyme [Fusarium oxysporum]

Kotake, T.; Kaneko, S.; Kubomoto, A.; Haque, M.A.; Kobayashi, H.; Tsumuraya, Y. Molecular cloning and expression in Escherichia coli of a Trichoderma viride endo-beta-(1-6)-galactanase gene (2004), Biochem. J., 377, 749-755.
Organisms: Trichoderma viride
Protein: 6GAL (Q76FP5) (IFO 31 137)
Reaction and mechanism: Endohydrolysis of (1->6)-beta-D-galactosidic linkages in arabinogalactan proteins and (1->3):(1->6)-beta-galactans to yield galactose and (1->6)-beta-galactobiose as the final products (mode of action, overview)
Substrates and products: substrate specificity, overview
Subunits: x * 50488, sequence calculation, x * 64000, recombinant enzyme, SDS-PAGE, x * 50687, detagged recombinant enzyme, mass spectrometry, x * 68296, recombinant His6-tagged thioredoxin fusion enzyme, sequence calculation
Molecular weight: 50488 Da (x * 50488, sequence calculation, x * 64000, recombinant enzyme, SDS-PAGE, x * 50687, detagged recombinant enzyme, mass spectrometry, x * 68296, recombinant His6-tagged thioredoxin fusion enzyme, sequence calculation); 50687 Da (x * 50488, sequence calculation, x * 64000, recombinant enzyme, SDS-PAGE, x * 50687, detagged recombinant enzyme, mass spectrometry, x * 68296, recombinant His6-tagged thioredoxin fusion enzyme, sequence calculation); 64000 Da (x * 50488, sequence calculation, x * 64000, recombinant enzyme, SDS-PAGE, x * 50687, detagged recombinant enzyme, mass spectrometry, x * 68296, recombinant His6-tagged thioredoxin fusion enzyme, sequence calculation); 68296 Da (x * 50488, sequence calculation, x * 64000, recombinant enzyme, SDS-PAGE, x * 50687, detagged recombinant enzyme, mass spectrometry, x * 68296, recombinant His6-tagged thioredoxin fusion enzyme, sequence calculation)
Cloning: DNA and maino acid sequence determination and analysis, sequence comparison, expression in Escherichia coli strain BL21 as His6-tagged enzyme fused to thioredoxin
Purification: recombinant His6-tagged enzyme from Escherichia coli strain Bl21 by two steps of metal chelating chromatography, the thioredoxin tag is cleaved off
Names used: endo-beta-(1-6)-galactanase; Tv6GAL

Okemoto, K.; Uekita, T.; Tsumuraya, Y.; Hashimoto, Y.; Kasama, T. Purification and characterization of an endo-beta-(1-6)-galactanase from Trichoderma viride (2003), Carbohydr. Res., 338, 219-230.
Organisms: Trichoderma viride
Reaction and mechanism: Endohydrolysis of (1->6)-beta-D-galactosidic linkages in arabinogalactan proteins and (1->3):(1->6)-beta-galactans to yield galactose and (1->6)-beta-galactobiose as the final products (mode of action, overview)
Substrates and products: beta-galactan + H2O -> ? (galactan from Prototheca zopfii, which has a high proportion of beta-1,6-linked galactosyl residues, the extent of hydrolysis of the carbohydrate portion of a radish root arabinogalactan-protein AGP increases when alpha-L-arabinofuranosyl residues attached to beta-1,6-linked galactosyl side chains of the AGP are removed in advance, the enzyme releases galactose, beta-1,6-galactobiose, and 4-O-methyl-beta-glucuronosyl-1,6-galactose as major hydrolysis products when allowed to act exhaustively on the modified AGP, overview); substrate preparations and specificity, the endo-galactanase hydrolyzes specifically beta-1,6-galactooligosaccharides with a degree of polymerization higher than 3 and their acidic derivatives with 4-O-methyl-glucosyluronic or glucosyluronic groups at the nonreducing terminals, oveview
Source tissue: commercial preparation (commercial cellulase preparation Onozuka R-10)
Molecular weight: 17000 Da (gel filtration); 47000 Da (native PAGE)
pH optimum: 4.3
Temperature optimum: 30 °C (assay at)
Purification: native enzyme form a commercial cellulase preparation, 57fold to homogeneity by ammonium sulfate fractionation, two steps of ion exchange chromatography, and gel filtration
Names used: endo-beta-(1-6)-galactanase

Ling, N.; Pettolino, F.; Liao, M.; Bacic, A. Preparation of a new chromogenic substrate to assay for beta-galactanases that hydrolyse type II arabino-3,6-galactans (2009), Carbohydr. Res., 344, 1941-1946.
Organisms: Trichoderma viride
Protein: 6GAL (Q76FP5)
Substrates and products: Reactive Black 5-dyed desarabinosylated gum arabic + H2O -> ?
Specific activity: 0.017 µmol/min/mg (using Reactive Black 5-de-arabinosylated gum arabic as substrate)
Names used: beta-(1,6)-galactanase; endo-beta-(1->6)-D-galactanase

Takata, R.; Tokita, K.; Mori, S.; Shimoda, R.; Harada, N.; Ichinose, H.; Kaneko, S.; Igarashi, K.; Samejima, M.; Tsumuraya, Y.; Kotake, T. Degradation of carbohydrate moieties of arabinogalactan-proteins by glycoside hydrolases from Neurospora crassa (2010), Carbohydr. Res., 345, 2516-2522.
Organisms: Neurospora crassa
Protein: NCU09702 (Q7S2S4)
Substrates and products: arabinogalactan-protein + H2O -> beta-GlcA-(1->6)-Gal + 4-methyl-beta-GlcA-(1->6)-Gal (the enzyme prefers alpha-L arabinofuranosidase-treated arabinogalactan-proteins from radish roots (151% activity) and radish leaves (87% activity) compared to native ones from radish roots (36% activity) and leaves (28% activity)); beta-(1->3)(1->6)-galactan + H2O -> ? (100% activity); beta-(1->6)-galactotriose + H2O -> beta-(1->6)-galactobiose + galactose; the enzyme fails to act on gum arabic, beta-(1->6)-galactobiose beza-(1->4)-galactan from lupin, beta-(1->3)(1->4)-glucan from barley, beta-(1->3)(1->6)-glucan from Laminaria digitata, beta-(1->6)-glucan from Umbilicaria papullosa, carboxymethyl-curdlan (beta-(1->3)-glucan), carboxymethyl-cellulose (beta-(1->4)-glucan), galactomannan from guar, galactomannan from locust bean, beta-(1->4)-xylan from birchwood, arabino-beta-(1->4)-xylan from wheat flour, arabinan (alpha-(1->3)(1->5)-arabinan), and debranched arabinan (alpha-(1->5)-arabinan)
Specific activity: 192 µmol/min/mg (culture medium, using beta-(1->3)(1->6)-galactan as substrate, at pH 5.0 and 37°C); 292 µmol/min/mg (after fold purification, using beta-(1->3)(1->6)-galactan as substrate, at pH 5.0 and 37°C)
Subunits: x * 54000, SDS-PAGE; x * 51264, calculated from amino acid sequence
Molecular weight: 51264 Da (x * 51264, calculated from amino acid sequence); 54000 Da (x * 54000, SDS-PAGE)
pH optimum: 5.5
Temperature optimum: 50 °C
Cloning: expressed in Pichia pastoris
Purification: CM-32 column chromatography, DEAE-Sepharose column chromatography and Sephadex G-100 gel filtration
Names used: 6GAL; endo-beta-(1->6)-galactanase

Villa-Rivera, M.; Zavala-Paramo, M.; Conejo-Saucedo, U.; Lopez-Romero, E.; Lara-Marquez, A.; Cano-Camacho, H. Differences in the expression profile of endo-beta-(1,6)-D-galactanase in pathogenic and non-pathogenic races of Colletotrichum lindemuthianum grown in the presence of arabinogalactan, xylan or Phaseolus vulgaris cell walls (2017), Physiol.Mol. Plant Pathol., 99, 75-86 .
Organisms: Colletotrichum lindemuthianum
Protein: A0A1L2S4I5 (i.e. Glomerella lindemuthiana, pathogenic race 1472 and non-pathogenic race 0)
Natural substrates and products: arabinogalactan + H2O -> oligo-beta-(1->6)-galactans + beta-(1->6)-D-galactobiose
Substrates and products: arabinogalactan + H2O -> oligo-beta-(1->6)-galactans + beta-(1->6)-D-galactobiose (plant type II arabinogalactans consisting of beta-(1,3)- and beta-(1,6)-galactan side chains connected to each other by (1,3)(1,6)-linked branch points. The O-3 and O-6 positions are substituted with terminal arabinosyl residues)
Function: evolution (the enzyme belongs to the glycosylhydrolase family 30, GH30); putative DNA-binding sites for Cre, Xlnr, ACEI, PacC and Gal4 transcriptional factors are predicted in ebg genes from Colletotrichum species. Identification of potential functional and structural domains, protein structure homology modelling and structure comaprisons. In enzyme EBG, the catalytic proton donor E191 is positioned in a coil and the catalytic nucleophile E293 is positioned in a beta-strand; physiological function (endo-breta-(1,6)-D-galactanase is a debranching hemicellulase that catalyzes the hydrolysis of beta-(1,6)-galactosyl side chains in arabinogalactans (AGs), producing beta-(1,6)-galacto-oligomers and beta-(1,6)-D-galactobiose. The enzyme plays a critical role in cell wall degradation. Arabinogalactan proteins (AGPs) are putative co-receptors in signaling pathways that function during growth and plant developmen. AGPs also play a key role in both beneficial and pathogenic root-microorganism interactions. They are essential for root cells to recognize beneficial microorganisms as well for root cells to trigger localized and efficient defense responses to control pathogenic organisms. Since the carbohydrate groups in AGPs are critical for their function, it is conceivable to hypothesize that the pathogenic race of Colletotrichum lindemuthianum, which more rapidly expresses gene ebg at higher levels in the presence of plant cell wall polysaccharides, is better adapted to degrade AGPs for the establishment of the infection as the non-pathogenic race)
Expression: growth of both races with glucose show basal transcription levels of ebg. When glucose is replaced with arabinogalactan, xylan or plant cell walls, gene ebg transcription markedly increased in pathogenic race 1472 but not in non-pathogenic race 0
Localisation: cell wall; extracellular (the enzyme contains an N-terminal secretion signal)
Source tissue: growth of both races with glucose show basal transcription levels of enzyme. When glucose is replaced with arabinogalactan, xylan or plant cell walls, gene ebg transcription markedly increases in pathogenic race 1472 but not in non-pathogenic race 0; mycelium
Post-translational modification: glycoprotein (the enzyme contains 3 putative N-glycosylation sites at Asp45, Asp233, and Asp416)
Cloning: gene ebg, DNA and amino acid sequence determination and analysis, phylogenetic analysis, recombinant expression of enzyme EBG from races 0 and 1472 in Escherichia coli TOP10
Names used: ebg; endo-beta-(1,6)-D-galactanase; endo-beta-1,6-galactanase